Biosynthesis of histidyltryptophanyldiketopiperazine, dehydrohistidyltryptophanyldiketopiperazine, roquefortine D, roquefortine C and 3 more in Penicillium rubens Wisconsin 54-1255

Organism: Penicillium rubens Wisconsin 54-1255 (NCBI taxon 500485)
Biosynthetic class: NRPS, Type I
Locus: AM920436.1, positions 3638081-3658739. Evidence linking the locus to the compound: Knock-out studies
Annotation: completeness complete, quality questionable.

Compounds
- histidyltryptophanyldiketopiperazine: also called htd; C17H17N5O2, 323.1382 Da; class Histidine-derived; SMILES O=C(C(N1)CC2=CNC3=CC=CC=C32)NC(CC4=CNC=N4)C1=O; structure evidence: NMR [doi:10.1002/cbic.201402686]
- dehydrohistidyltryptophanyldiketopiperazine: also called dhtd; C17H15N5O2, 322.1299 Da; class Histidine-derived; SMILES C1=CC=C2C(=C1)C(=CN2)CC3C(=O)N/C(=C/C4=CN=CN4)/C(=O)N3; structure evidence: NMR [doi:10.1371/journal.pone.0065328]; database ids chebi:182170
- roquefortine D: C22H25N5O2, 391.2008 Da; class Peptide alkaloid; SMILES CC(C)(C=C)C12CC3N(C1NC1=CC=CC=C21)C(=O)C(CC1=CN=CN1)NC3=O; structure evidence: NMR [doi:10.1371/journal.pone.0065328]; database ids npatlas:NPA010085
- roquefortine C: also called Isoroquefortine C, Roquefortine; C22H23N5O2, 389.1852 Da; class Peptide alkaloid; SMILES [H][C@@]12NC3=C(C=CC=C3)[C@@]1(C[C@@H]1N2C(=O)\C(NC1=O)=C/C1=CN=CN1)C(C)(C)C=C; structure evidence: NMR [doi:10.1021/jacs.6b04915]; database ids pubchem:5935070, npatlas:NPA016637
- glandicoline A: C22H21N5O3, 403.1644 Da; class Peptide alkaloid; SMILES CC(C)(C=C)C12C=C(C(=O)N\3C1(NC4=CC=CC=C24)NC(=O)/C3=C\C5=CN=CN5)O; structure evidence: MS/MS [doi:10.21577/0103-5053.20210074]; database ids pubchem:91820007
- glandicoline B: C22H21N5O4, 419.1594 Da; class Peptide alkaloid; SMILES CC(C)(C=C)C12C=C(C(=O)N\3C1(NC(=O)/C3=C\C4=CN=CN4)N(C5=CC=CC=C25)O)O; structure evidence: NMR [doi:10.1371/journal.pone.0065328]; database ids pubchem:91820473
- meleagrine: C23H23N5O4, 433.1750 Da; SMILES CON1C2=C(C=CC=C2)[C@]2(C=C(O)C(=O)N3\C(=C\C4=CNC=N4)C(=O)N[C@]123)C(C)(C)C=C; structure evidence: NMR [doi:10.1371/journal.pone.0078922]; database ids npatlas:NPA010351

Assembly line
Module 0 on roqA (NRPS type1): adenylation selecting tryptophan [Structure-based inference; Homology]
Module 1 on roqA (NRPS type1): condensation (DCL) - adenylation selecting histidine [Structure-based inference; Homology]

Genes, in cluster order
- roqT (PCH_Pc21g15420, CAP96439.1): Transporter. predicted role: transport
- roqD (PCH_Pc21g15430, CAP96440.1): dimethylallyltryptophan synthase. predicted role: biosynthetic; domains dmat
- roqN (PCH_Pc21g15440, CAP96441.1): methyltransferase
- roqO (PCH_Pc21g15450, CAP96442.1): P450 monooxygenase. predicted role: biosynthetic, additional; domains p450
- roqM (PCH_Pc21g15460, CAP96443.1): MAK1-type monooxygenase. predicted role: other
- roqR (PCH_Pc21g15470, CAP96444.1): cytochrome P450 oxidoreductase. predicted role: biosynthetic, additional; domains p450
- roqA (PCH_Pc21g15480, CAP96445.1): NRPS. predicted role: biosynthetic; domain order AMP-binding - PCP - Condensation_DCL - AMP-binding - PCP - Condensation_DCL

References: PMID 23776469, PMID 24225953, PMID 22118684, PMID 25998659, PMID 26668029, PMID 26729047, doi:10.1002/cbic.201402686, doi:10.1371/journal.pone.0065328, doi:10.1021/jacs.6b04915, doi:10.21577/0103-5053.20210074, doi:10.1371/journal.pone.0078922